TRIM family contribute to tumorigenesis, cancer development, and drug resistance
TRIM family contribute to tumorigenesis, cancer development, and drug resistance. Ning Huang, et al. Exp Hematol Oncol. 2022;11:75. PMC9583506, F2

TRIM family members are involved in cancer development. TRIM family members are involved in cancer development through mediating the abnormal cellular signaling pathway transduction including JAK/STAT, PI3K/AKT, TGF-β, Wnt/β-catenin, NF-κB, p53 hub, and other signaling pathways such as Notch, MAPK, AMPK, YAP. TRIMs affect upstream factors and downstream effectors through positive regulations and negative regulations which are mainly achieved by exerting their E3 ligase activity and promoting the ubiquitination degradation of target proteins. By interfering these crucial signaling pathways, TRIMs influence proliferation, migration, and invasion characteristics of cancer cells

Possible Homo sapiens genes, matched automatically to the figure's text: TRIM16, SOCS1, TRIM8, TRIM14, TRIM27, TRIM29, TRIM66, TRIM52, TRIM13, TRIM3, TRIM58, TRIML2, TRIM32, TRIM69, TRIM71, TRIM26, TRIM31, TRIM44, TRIM47, TRIM59, TRIM37, TRIM11, TRIM46, TRIM21, PTEN, TRIM25, MTOR, TRIM24, TRIM33, SMAD2, TRIM62, TRIM67, SMAD4, SMAD3, GMPS, TRIM23, TRIM39, CD44, TRIM28, APC, TRIM15, CTNNB1, TRIM2, TRIM22, TRIM6, ZNRF3, FADD, TRADD, TNF, PIAS3, TRIM10
Possible Mus musculus genes, matched automatically to the figure's text: Trim16, Socs1, Trim8, Trim14, Trim27, Trim29, Trim66, Trim52, Stat3, Trim13, Trim3, Trim58, Triml2, Trim32, Trim69, Trim71, Trim26, Trim31, Trim44, Trim47, Trim59, Trim37, Trim11, Trim46, Trim21, Pten, Trim25, Mtor, Trim24, Pik3ca, Trim33, Smad2, Trim62, Trim67, pl, Smad4, Smad3, Gmps, Trim23, Trim39, Cd44, Trim28, Apc, Trim15, Ctnnb1, Trim2, Trim6, Znrf3, Fadd, Tradd, Rip, ba, Tnf, Pias3, Trim10
